Pathway figure: Triglycerides (TAG) are synthetized by lipogenesis in the endoplasmic reticulum (ER) by esterification of three fatty acids with one molecule of glycerol
Paper: Deregulation of Lipid Homeostasis: A Fa(c)t in the Development of Metabolic Diseases. Sabina Cisa-Wieczorek, et al. Cells. 2020 Dec;9(12):2605. PMC7761975, F1
Candidate Homo sapiens genes, from OCR of the figure and alias matching: PC, PCYT2, LPA, PPAT, RP9, DGAT1, PSEN1

Caption: (A) Triglycerides (TAG) are synthetized by lipogenesis in the endoplasmic reticulum (ER) by esterification of three fatty acids with one molecule of glycerol. Lipids and enzymes (ER panel from left to right): FAs, fatty acids; FA-CoA, fatty-acyl-CoA; GPAT, glycerol-3-phosphate acyltransferase; LPA, lysophosphatidic acid; AGPAT, 1-acylglycerol-3-phosphate acyltransferase; PA, phosphatidate; PAP-1, phosphatidic acid phosphate; DAG, diacylglycerol; DGAT diacylglycerol acyltransferase. (B) Phospholipid synthesis de novo in mammalian cells takes place between the endoplasmic reticulum by the cytidine diphosphate (CDP)–Kennedy pathway and in mitochondria-associated membranes (MAMs), as discussed in the text. Phospholipids and enzymes from upper to bottom panel: P-C, phosphocholine; P-E, phosphoethanolamine; Pcyt1, choline-phosphate cytidylyltransferase; PCyt2, ethanolamine-phosphate cytidylyltransferase; PS, phosphatidylserine; PC, phosphatidylcholine; PE, phosphatidylethanolamine; PSS1, PS synthase-1; PSS2, PS synthase-2; PEMT1, phosphatidylethanolamine N(PEN)-methyl transferase; Psid, mitochondrial phosphatidylserine decarboxylase.
